MNXR154980: Production of Tetradecenoylcarnitine

Reaction: (2E)-tetradecenoyl-CoA + (R)-carnitine = (5Z)-tetradecenoylcarnitine + CoA
Mass and charge balanced.

The same reaction in each source database:
- BiGG C141CPT1 (Production of Tetradecenoylcarnitine): Coenzyme A + Tetradecenoyl Carnitine = L-Carnitine + Tetradecenoyl-CoA;(2E)-Tetradecenoyl-CoA
